A KEGG ortholog group

[Functional classification]
- KEGG Orthology (KO) > Brite Hierarchies > Protein families: genetic information processing > Chromosome and associated proteins
- Chromosome and associated proteins > Eukaryotic type > Centromeric chromatin formation proteins > SAC (spindle assembly checkpoint) factors > Others

This ortholog is protein Spindly.
KEGG ortholog K26098
Symbol: SPDL1

[Genes in model organisms]
- Homo sapiens (human): SPDL1
- Mus musculus (house mouse): Spdl1
- Drosophila melanogaster (fruit fly): Dmel_CG15415
- Rattus norvegicus (rat): Spdl1
- Danio rerio (zebrafish): spdl1

[Cross-references]
- GO: 0043515

[References]
- Griffis ER et al. Spindly, a novel protein essential for silencing the spindle assembly checkpoint, recruits dynein to the kinetochore. J Cell Biol 177:1005-15 (2007) PMID:17576797
